Relations between molecules in a Homo sapiens pathway from HumanCyc.
These relations were computed from reaction records, so a cited paper may support only one of the underlying steps.

ACSL1 catalyses a step that precedes the step catalysed by ELOVL5 [PMID 10548543, 10970790]; ELOVL7 [PMID 10548543, 17379924, 17681178, 19505953, 20937905, 21959040]; FADS2 [PMID 1346092, 7061494, 8386433, 9867867, 10548543, 11988075 and 6 more].
Each of ACSM3, ACSM4, ACSM5, ACSM6 catalyses a step that precedes the step catalysed by ELOVL5 [PMID 10970790]; ELOVL7 [PMID 21959040]; FADS2 [PMID 9867867].
ELOVL5 catalyses a step that precedes the step catalysed by ACSL1 [PMID 7061494, 8609415, 8832760, 9732298, 10548543, 10899997 and 14 more]; ACSM3, ACSM4, ACSM5, ACSM6 [PMID 10970790].
ELOVL7 catalyses a step that precedes the step catalysed by ACSL1 [PMID 10548543, 17379924, 17681178, 19505953, 19826053, 20937905 and 1 more]; ACSM3, ACSM4, ACSM5, ACSM6 [PMID 21959040].
FADS1 catalyses a step that precedes the step catalysed by ELOVL5 [PMID 8096621, 8832760, 10601301, 10769175, 10970790, 12323085 and 5 more].
FADS2 catalyses a step that precedes the step catalysed by FADS1 [PMID 10601301, 19202133].
alpha-linolenate is consumed under control of ACSL1 [PMID 9784915, 10479480, 10548543, 15292367]; ACSM3, ACSM4, ACSM5, ACSM6.
coenzyme A(4-) is consumed under control of ACSL1 [PMID 1531127, 7061494, 9784915, 10479480, 10548543, 10675551 and 8 more]; ACSM3, ACSM6; ACSM4, ACSM5 [PMID 3705620, 5862532, 10434065, 12616642].
malonyl-CoA(5-) is consumed under control of ELOVL5 [PMID 8609415, 8832760, 9732298, 10899997, 10970790, 12323085 and 8 more]; ELOVL7 [PMID 19505953, 19826053, 20937905, 21959040].
alpha-linolenoyl-CoA(4-) is consumed under control of ELOVL5 [PMID 10970790]; ELOVL7 [PMID 21959040].
(8Z,11Z,14Z,17Z)-icosatetraenoyl-CoA(4-) is consumed under control of FADS1 [PMID 10601301].
(11Z,14Z,17Z)-icosatrienoyl-CoA(4-) is consumed under control of FADS2 [PMID 19202133].
alpha-linolenate is used to produce adenosine 5'-monophosphate(2-), alpha-linolenoyl-CoA(4-).
coenzyme A(4-) is used to produce adenosine 5'-monophosphate(2-) [PMID 3705620, 5862532, 7061490, 7061494, 10198260, 10434065 and 28 more]; alpha-linolenoyl-CoA(4-).
malonyl-CoA(5-) is used to produce coenzyme A(4-) [PMID 1735445, 1834642, 1988962, 2355017, 2669958, 5411545 and 31 more]; (11Z,14Z,17Z)-3-oxoicosatrienoyl-CoA(4-).
alpha-linolenoyl-CoA(4-) is used to produce (11Z,14Z,17Z)-3-oxoicosatrienoyl-CoA(4-), coenzyme A(4-).
(11Z,14Z,17Z)-3-oxoicosatrienoyl-CoA(4-) is used to produce (3R,11Z,14Z,17Z)-3-hydroxyicosatrienoyl-CoA(4-).
(8Z,11Z,14Z,17Z)-icosatetraenoyl-CoA(4-) is used to produce (5Z,8Z,11Z,14Z,17Z)-icosapentaenoyl-CoA(4-).
(11Z,14Z,17Z)-icosatrienoyl-CoA(4-) is used to produce (8Z,11Z,14Z,17Z)-icosatetraenoyl-CoA(4-).
(3R,11Z,14Z,17Z)-3-hydroxyicosatrienoyl-CoA(4-) is used to produce (2E,11Z,14Z,17Z)-icosatetraenoyl-CoA(4-).
(2E,11Z,14Z,17Z)-icosatetraenoyl-CoA(4-) is used to produce (11Z,14Z,17Z)-icosatrienoyl-CoA(4-).
ACSL1 controls production of adenosine 5'-monophosphate(2-) [PMID 7061494, 10548543, 17379924, 17681178, 18024425, 20480548]; alpha-linolenoyl-CoA(4-) [PMID 10548543].
Each of ACSM3, ACSM6 controls production of adenosine 5'-monophosphate(2-) [PMID 7907320, 11470804, 11772874, 17278971, 18192838]; alpha-linolenoyl-CoA(4-).
Each of ACSM4, ACSM5 controls production of adenosine 5'-monophosphate(2-) [PMID 3705620, 5862532, 10434065, 12616642]; alpha-linolenoyl-CoA(4-).
ELOVL5 controls production of coenzyme A(4-) [PMID 8609415, 8832760, 9732298, 10899997, 10970790, 12323085 and 8 more]; (11Z,14Z,17Z)-3-oxoicosatrienoyl-CoA(4-) [PMID 10970790].
ELOVL7 controls production of coenzyme A(4-) [PMID 19505953, 19826053, 20937905, 21959040]; (11Z,14Z,17Z)-3-oxoicosatrienoyl-CoA(4-) [PMID 21959040].
FADS1 controls production of (5Z,8Z,11Z,14Z,17Z)-icosapentaenoyl-CoA(4-) [PMID 10601301].
FADS2 controls production of (8Z,11Z,14Z,17Z)-icosatetraenoyl-CoA(4-) [PMID 19202133].
alpha-linolenate reacts with coenzyme A(4-) [PMID 8584017, 9784915, 10479480, 15292367].
malonyl-CoA(5-) reacts with alpha-linolenoyl-CoA(4-).

Genes (9): ACSL1, ACSM3, ACSM4, ACSM5, ACSM6, ELOVL5, ELOVL7, FADS1, FADS2
Small molecules (11): (11Z,14Z,17Z)-3-oxoicosatrienoyl-CoA(4-); (11Z,14Z,17Z)-icosatrienoyl-CoA(4-); (2E,11Z,14Z,17Z)-icosatetraenoyl-CoA(4-); (3R,11Z,14Z,17Z)-3-hydroxyicosatrienoyl-CoA(4-); (5Z,8Z,11Z,14Z,17Z)-icosapentaenoyl-CoA(4-); (8Z,11Z,14Z,17Z)-icosatetraenoyl-CoA(4-); adenosine 5'-monophosphate(2-); alpha-linolenate; alpha-linolenoyl-CoA(4-); coenzyme A(4-); malonyl-CoA(5-)

Pathway: icosapentaenoate biosynthesis III (8-desaturase, mammals)